Reaction: 4 eicosanoyl-CoA [side 1] + CoA [side 2] = 5 R group 2 Coenzyme A [side 1]
Not balanced or not checked. Transport between compartments.

The same reaction in each source database:
- BiGG: 1.25 R group 2 Coenzyme A [cytosol] = 0.25 Coenzyme A [mitochondrion] + Arachidyl coenzyme A [cytosol]

Names: R group artificial flux

Source identifiers: BiGG ARTFR207_cho
MetaNetX MNXR95986
